Ortholog: eugenol synthase
KEGG ortholog K17055
Symbol: EGS1
EC: 1.1.1.318

Reactions catalysed
- Coniferyl acetate + NADPH + H+ <=> Eugenol + NADP+ + Acetate (R10248)
- Coumaryl acetate + NADPH + H+ <=> Chavicol + NADP+ + Acetate (R10249)

Pathways
- Phenylpropanoid biosynthesis (map00940)
- Biosynthesis of secondary metabolites (map01110)

Functional classification
- Enzymes > 1. Oxidoreductases > 1.1  Acting on the CH-OH group of donors > 1.1.1  With NAD+ or NADP+ as acceptor > 1.1.1.318  eugenol synthase

References
- Koeduka T et al. Eugenol and isoeugenol, characteristic aromatic constituents of spices, are biosynthesized via reduction of a coniferyl alcohol ester. Proc Natl Acad Sci U S A 103:10128-33 (2006) doi:10.1073/pnas.0603732103
- Koeduka T et al. Biosynthesis of t-anethole in anise: characterization of t-anol/isoeugenol synthase and an O-methyltransferase specific for a C7-C8 propenyl side chain. Plant Physiol 149:384-94 (2009) doi:10.1104/pp.108.128066
